Organism: Mus musculus

Ligands in cell-cell communication lists:
- Mmp13 (Collagenase 3): listed by Yuzwa 2016

Receptor: Par1